Pathway: spermine degradation
Organism: Bacillus subtilis (strain 168)

Class: Amine and polyamine degradation

Member: Spermine/spermidine N(1)-acetyltransferase, gene bltD (BSU26600), UniProt P39909, EC 2.3.1.57
  an alkane-alpha,omega-diamine + acetyl-CoA = an N-acetylalkane-alpha,omega-diamine + CoA + H(+) [RHEA:11116] PMID:10359661
  spermine + acetyl-CoA = N(1)-acetylspermine + CoA + H(+) [RHEA:33099] PMID:10359661
  spermidine + acetyl-CoA = N(1)-acetylspermidine + CoA + H(+) [RHEA:28150] PMID:10359661
  Regulation: Putrescine and N(8)-acetylspermidine are competitive inhibitors of spermidine acetylation.
  Function: Acetylates both spermidine and spermine at primary propyl amine moieties, with spermine being the preferred substrate.
  Evidence for the pathway: curator inference
